MNXR166001: reaction in the MetaNetX namespace

Reaction: AH2 (MNXM1105763) + (8Z,11Z,14Z)-heptadecatrienoate (MNXM56123) = A (MNXM35) + (8Z,11Z,14Z)-heptadecatrienal (MNXM56122) + H2O (WATER)
Not balanced or not checked.
Compounds:
- AH2 (MNXM1105763; chebi:17499), H4*, charge 0, SMILES [H][*]([H])([H])[H]
- (8Z,11Z,14Z)-heptadecatrienoate (MNXM56123; chebi:76152), C17H27O2, charge -1, SMILES CC/C=C\C/C=C\C/C=C\CCCCCCC(=O)[O-]
- A (MNXM35; chebi:13193), H4*, charge 0, SMILES [H][*]([H])([H])[H]
- (8Z,11Z,14Z)-heptadecatrienal (MNXM56122; chebi:76151), C17H28O, charge 0, SMILES CC/C=C\C/C=C\C/C=C\CCCCCCC=O
- H2O (WATER; mnx:WATER), H2O, charge 0, SMILES [H]O[H]

The same reaction in each source database:
- Rhea 19113: (8Z,11Z,14Z)-heptadecatrienal + A + H2O = (8Z,11Z,14Z)-heptadecatrienoate + AH2 + H(+)
